A mathematical model


Rules and equations
- d(HbO3)/dt = k3 * O2 * HbO2 - k_3 * HbO3 - k4 * O2 * HbO3 + k_4 * HbO4
- HbO4 = HbTot - Hb - HbO - HbO2 - HbO3
- G = O2 / Keq
- SatSS = (G + alp * G^2 * 3 + alp^3 * G^3 * 3 + alp^6 * G^4) / (1 + G * 4 + alp * G^2 * 6 + alp^3 * G^3 * 4 + alp^6 * G^4)
- Keq = alp^1.5 * KpO
- Kp1 = Keq * 0.25
- Kp2 = alp^(-1) * Keq * 0.666667
- Kp3 = alp^(-2) * Keq * 1.5
- Kp4 = alp^(-3) * Keq * 4
- k1 = k_1 / Kp1
- k2 = k_2 / Kp2
- k3 = k_3 / Kp3
- k4 = k_4 / Kp4
- d(O2)/dt = rate
- d(Hb)/dt = k1 * O2 * Hb * (-1) + k_1 * HbO
- d(HbO)/dt = k1 * O2 * Hb - k_1 * HbO - k2 * O2 * HbO + k_2 * HbO2
- SHb = (HbO + HbO2 * 2 + HbO3 * 3 + HbO4 * 4) / HbTot * 0.25
- SHill = (O2 / Kpref)^2.7 / ((KpO / Kpref)^2.7 + (O2 / Kpref)^2.7)
- d(HbO2)/dt = k2 * O2 * HbO - k_2 * HbO2 - k3 * O2 * HbO2 + k_3 * HbO3

Parameters
k_4 = 10 s^-1; k_3 = 10 s^-1; k_2 = 10 s^-1; k_1 = 10 s^-1; Kpref = 1 mmHg; alp = 4.17; HbTot = 1 mmHg; Hb mmHg; rate = 1 mmHg/s; O2 = 0 mmHg; HbO = 0 mmHg; HbO3 = 0 mmHg
HbO2 = 0 mmHg; KpO = 26.8 mmHg

Initial assignments
- Hb = HbTot

This is HbCoop_0 (Physiome JSim model).



DETAILED DESCRIPTION: Hemoglobin, a protein with 4 interdependent binding sites, can become saturated with oxygen, i.e all of its binding sites can be occupied at high concentrations. The fractional saturation is calculated here by a cooperative scheme by which there is a constant ratio of increases in affinity as each site is filled in succession. The cooperativity factor "alp" is >1 for positive cooperativity, and < 1 for anticooperativity. The results are compared with the result using a Hill equation with a Hill coefficient of 2.7. The value is chosen because the Hill equation with nH (Hill coefficient with nH = 2.7 fits oxyhemoglobin saturation curves well). The math is straightforward, based on the equation for single site binding, modified in recognition that there are, at varying concentrations, 4 sites available to fill. When one is filled, only 3 remain, reducing the odds from 4 to 3, and so on. The actual O2 carriage depends on the relative abundances of HbO, HbO2, etc, and the fact that there is twice as much O2 on HbO2 as on HbO, etc. The sum of the products of the relative concentrations times the O2s being carried in each form is divided by 4*HbO4, the maximum that can be carried. This model serves as a basis of other cooperativity models wherein the filling of the first and successive sites causes (by cooperativity = positive feedback through molecular conformational rearrangement) successively higher affinities. The ratio, "alp" is not necessarily constant. For example the Adair eqautions are equivalent to having "alp as a variable.
SHORTCOMINGS/GENERAL COMMENTS: Compare saturation curve with the more general formulation of Dash and Bassingthwaighte which accounts for CO2, pH, DPG, and Temperature:
Dash RK and Bassingthwaighte JB. Blood HbO2 and HbCO2 dissociation curves at varied O2, CO2, pH, 2,3-DPG and temperature levels. Ann Biomed Eng 32(12): 1676-1693, 2004.
This model is used in blood-tissue exchange models (convection-diffusion-reaction models as described by: Dash RK and Bassingthwaighte JB. Simultaneous blood-tissue exchange of oxygen, carbon dioxide, bicarbonate and hydrogen ion. Ann Biomed Eng 34(7): 1129-1148. 2006.
KEY WORDS: hemoglobin, oxygen, carbon dioxide, saturation, Haldane, Bohr, acidity, pH, blood gases, Hill equation, solubility, cooperativity, Data
REFERENCES: Keener J and Sneyd J. Mathematical Physiology. New York, NY: Springer-Verlag, 1998, 766 pp.
Dash RK and Bassingthwaighte JB. Erratum to: Blood HbO2 and HbCO2 dissociation curves at varied O2, CO2, pH, 2,3-DPG and Temperature Levels. Ann Biomed Eng 38(4): 1683-1701, 2010.
Hill AV. The diffusion of oxygen and lactic acid through tissues. Proc R Soc Lond (Biol) 104: 39-96, 1928.
Adair GS. The hemoglobin system. VI. The oxygen dissociation curve of hemoglobin. J Biol Chem 63: 529-545, 1925.
Hill AV. The possible effects of the aggregation of the molecules of haemoglobin on its dissociation curves. J Physiol 40: iv-vii, 1910
Hill R. Oxygen dissociation curves of muscle hemoglobin. Proc Roy Soc Lond B 120: 472-480, 1936.
Roughton FJW, Deland EC, Kernohan JC, and Severinghaus JW. Some recent studies of the oxyhemoglobin dissociation curve of human blood under physiological conditions and the fitting of the Adair equation to the standard curve. In: Oxygen Affinity of Hemoglobin and Red Cell Acid Base Status. Proceedings of the Alfred Benzon Symposium IV Held at the Premises of the Royal Danish Academy of Sciences and Letters, Copenhagen 17-22 May, 1971, edited by Rorth M and Astrup P. Copenhagen: Munksgaard, 1972, p. 73-81.
Winslow RM, Swenberg M-L, Berger RL, Shrager RI, Luzzana M, Samaja M,and Rossi-Bernardi L. Oxygen equilibrium curve of normal human blood and its evaluation by Adair's equation. J Biol Chem 252: 2331-2337, 1977.
REVISION HISTORY: Original Author : JBB Date: 01/12/09 Revised by : BEJ Date: 09/JUN/2010 Revision: 1) Update comments and graph labels. Revised by BEJ: Date: 26/Feb/10: add keyword Data Revised by BEJ: Date: 27/may/15: updated reference/copyright
When citing JSim please use this reference: Butterworth E, Jardine BE, Raymond GM, Neal ML, Bassingthwaighte JB. JSim, an open-source modeling system for data analysis [v3; ref status: indexed, http://f1000r.es/3n0] F1000Research 2014, 2:288 (doi: 10.12688/f1000research.2-288.v3)